Organism: Clostridium botulinum (strain Loch Maree / Type A3)

Sub-pathway: CTP from cytidine
Step 1 of 3: Uridine kinase, gene udk (CLK_1939), UniProt B1KXA7, EC 2.7.1.48
  uridine + ATP = UMP + ADP + H(+) [RHEA:16825]
  cytidine + ATP = CMP + ADP + H(+) [RHEA:24674]
  Location: Cytoplasm
  Evidence for the pathway: by sequence model

Pathway: CTP biosynthesis via salvage pathway (pyrimidine metabolism) in Clostridium botulinum (strain Loch Maree / Type A3).
